Organism: Mus musculus
Source: PhosphoSitePlus regulatory sites

Modified sites with a known effect (4):
- S147 phosphorylation: ESDKSDPsLPNALAD | function: molecular association, regulation | process: transcription, inhibited | protein binding: TRAF6 (disrupted) | PMID 22851696
- S209 phosphorylation: ERPLPLTsSCYLQDL | function: molecular association, regulation | process: transcription, inhibited | protein binding: TRAF6 (disrupted) | PMID 22851696
- S222 phosphorylation: DLPGPLRsRELPPQF | function: molecular association, regulation | process: transcription, inhibited | protein binding: TRAF6 (disrupted) | PMID 22851696
- S311 phosphorylation: KVILNDSsPQDQEER | function: molecular association, regulation | process: transcription, induced | protein binding: TRAF5 (induced); TRAF2 (induced); TRAF6 (induced) | PMID 21822257

Protein: Traf3ip2 (TRAF3 interacting protein 2)
Protein type: Apoptosis; UBIQUITIN LIGASE; Ubiquitin conjugating system; Ubiquitin ligase
UniProt: Q8N7N6
